Caption: Reactive oxygen species (ROS) scavenging pathway in plants. (a) The ascorbate-glutathione (AsA-GSH) cycle, (b) The glutathione peroxidase (GPX) cycle. SOD (superoxide dismutase) initiate the line of defense by converting O2− into H2O2, which is further detoxified by CAT (catalses), APX (ascorbate peroxidases (APX) and GPX (glutathione ascorbate). Abbreviations: DHA, dehydroascorbate; GSH, glutathione; GSSG, oxidized glutathione; GR, glutathione reductase; MDAR, monodehydroascorbate reductase; DHAR, dehydroascorbate reductase.
Paper: Insights into grapevine defense response against drought as revealed by biochemical, physiological and RNA-Seq analysis. Muhammad Salman Haider, et al. Sci Rep. 2017;7:13134. PMC5640638, F2
Pathway figure: Reactive oxygen species (ROS) scavenging pathway in plants
